microRNA: rno-miR-16-5p
Species: Rattus norvegicus
Database: miRTarBase
Content: experimentally tested microRNA to target interactions; genes are those of the organism named

Repressed targets with strong evidence (7):
- Kcnj2 (potassium inwardly-rectifying channel, subfamily J, member 2): Luciferase reporter assay, qRT-PCR, Western blot; PMID 26654716
- Ccne1 (cyclin E1): qRT-PCR, Luciferase reporter assay (site GCUGCU); PMID 25583328
- Cd40 (CD40 molecule): Luciferase reporter assay, Western blotting, qRT-PCR; PMID 31777165
- Arl2 (ARF like GTPase 2): Reporter assay;qRT-PCR;Other; PMID 20007690
- Bcl2 (BCL2, apoptosis regulator): Luciferase reporter assay, qRT-PCR, Western blot (site UCUCCUGGCUGUCUCUGAAGACGCUGCUCAG); PMID 19232449
- Ccnd1 (cyclin D1): qRT-PCR, Luciferase reporter assay (site GCUGCU); PMID 25583328
- Ccnd2 (cyclin D2): qRT-PCR, Luciferase reporter assay (site GCUGCU); PMID 25583328
